Organism: Shewanella baltica (strain OS185)

Member: 2-dehydro-3-deoxyphosphooctonate aldolase, gene kdsA (Shew185_3608), UniProt A6WSE4, EC 2.5.1.55
  D-arabinose 5-phosphate + phosphoenolpyruvate + H2O = 3-deoxy-alpha-D-manno-2-octulosonate-8-phosphate + phosphate [RHEA:14053]
  Location: Cytoplasm
  Evidence for the pathway: by sequence model
Member: 8-amino-3,8-dideoxy-manno-octulosonate cytidylyltransferase, gene kdsB (Shew185_2363), UniProt A6WNW2, EC 2.7.7.90
  8-amino-3,8-dideoxy-alpha-D-manno-octulosonate + CTP = CMP-8-amino-3,8-dideoxy-alpha-D-manno-oct-2-ulosonate + diphosphate [RHEA:49284]
  Location: Cytoplasm
  Evidence for the pathway: by sequence model

Pathway: lipopolysaccharide biosynthesis (bacterial outer membrane biogenesis) in Shewanella baltica (strain OS185).
